Simplified scheme of the cilia-mediated HH signal transduction pathway in vertebrates
Control of Hedgehog Signalling by the Cilia-Regulated Proteasome. Christoph Gerhardt, et al. J Dev Biol. 2016 Sep;4(3):27. PMC5831775, F2

Simplified scheme of the cilia-mediated HH signal transduction pathway in vertebrates. Without HH, PTC1 is located in the ciliary membrane and prevents the ciliary entry of SMO. As a consequence, the full-length proteins of GLI2 and GLI3, which are bound to the ciliary tip organizer KIF7, are phosphorylated by PKA, CK1, and GSK3, and finally proteolytically processed by the cilia-regulated proteasome. KIF7 is essential for this processing event but the mechanism by which KIF7 controls GLI processing remains elusive []. The products of GLI2 and GLI3 processing are their repressor forms (GLI2-R and GLI3-R) which enter the nucleus and block HH target gene expression. The repressor form of GLI3 is, thereby, predominant. In the presence of HH, the HH ligand binds to PTC1 and, in turn, the HH/PTC1 complex leaves the cilium allowing ciliary entry of SMO. By a poorly understood mechanism, SMO causes the conversion of the full-length GLI2 and GLI3 proteins (GLI2-FL and GLI3-FL) into GLI2 and GLI3 activator forms (GLI2-A and GLI3-A), which induce HH target gene expression.

Candidate Homo sapiens genes, from OCR of the figure and alias matching: KIF7, GSK3B, SMO
